A biosynthetic gene cluster
Organism: Streptomyces anulatus (NCBI taxon 1892)
Biosynthetic class: other, phenazine
Locus: FN178498.1. Evidence linking the locus to the compound: Knock-out studies; Enzymatic assays; Heterologous expression
Annotation: completeness complete, quality questionable.

Genes, in cluster order
- ppzP (CAX48655.1; 299 aa, + strand): 5,10-dihydrophenazine-1-carboxylate 9-dimethylallyltransferase (dihydro-PCA prenyltransferase). role: tailoring (shown by activity assay); domains orf2_PTase
- mk (CAX48656.1; 345 aa, + strand): mevalonate kinase. role: precursor biosynthesis
- mdpd (CAX48657.1; 351 aa, + strand): diphosphomevalonate decarboxylase. role: precursor biosynthesis
- pmk (CAX48658.1; 371 aa, + strand): phosphomevalonate kinase. role: precursor biosynthesis
- ippi (CAX48659.1; 363 aa, + strand): type II isopentenyl diphosphate delta isomerase. role: precursor biosynthesis
- hmgr (CAX48660.1; 353 aa, + strand): 3-hydroxy-3-methylglutaryl-CoA reductase. role: precursor biosynthesis
- hmgs (CAX48661.1; 391 aa, + strand): 3-hydroxy-3-methylglutaryl-CoA synthase. role: precursor biosynthesis; domains Chal_sti_synt_N
- ppzT (CAX48662.1; 327 aa, + strand): 3-oxoacyl-[acyl-carrier-protein] synthase. role: precursor biosynthesis (shown by knock-out); domains fabH
- ppzU (CAX48663.1; 241 aa, + strand): Flavodoxin
- ppzV (CAX48664.1; 206 aa, - strand): conserved hypothetical protein ovmZ-like
- ppzM (CAX48665.1; 340 aa, - strand): phenazine N-methyltransferase. role: tailoring (shown by knock-out)
- ppzB (CAX48666.1; 168 aa, - strand): Phenazine biosynthesis protein PhzB. role: scaffold biosynthesis; domains phzB
- ppzG (CAX48667.1; 233 aa, - strand): FMN-dependent oxidase. role: scaffold biosynthesis
- ppzF (CAX48668.1; 279 aa, - strand): trans-2,3-dihydro-3-hydroxyanthranilate isomerase. role: scaffold biosynthesis
- ppzE (CAX48669.1; 646 aa, - strand): 2-amino-2-desoxy-isochorismate synthase. role: scaffold biosynthesis
- ppzD (CAX48670.1; 207 aa, - strand): 2,3-dihydro-3-hydroxy-anthranilate synthase. role: scaffold biosynthesis
- ppzC (CAX48671.1; 392 aa, - strand): 3-deoxy-D-arabino-heptulosonic acid 7-phosphate synthase. role: scaffold biosynthesis
- ppzA (CAX48672.1; 162 aa, - strand): Phenazine biosynthesis protein PhzA. role: scaffold biosynthesis; domains phzB

References: PMID 22509222, PMID 19339241, PMID 12458769, PMID 12458768

This cluster makes endophenazine A, endophenazine B (MIBiG BGC0001080).

Compounds
- endophenazine A: C18H16N2O2, 292.1212 Da; SMILES CC(C)=CCC1=CC=CC2=NC3=CC=CC(C(O)=O)=C3N=C12; bioactivity: antibacterial, antifungal; database ids npatlas:NPA015622, pubchem:10039975
- endophenazine B: C19H18N2O3, 322.1317 Da; SMILES CN1C2=CC=CC(C(O)=O)=C2N=C2C(CC=C(C)C)=CC(=O)C=C12; bioactivity: antibacterial, antifungal; database ids npatlas:NPA07331, pubchem:90657423